7 reactions in ModelSEED biochemistry, ordered through shared intermediates.

1. 3'-Phosphoadenylylsulfate:Renilla luciferin sulfotransferase (rxn02249): Adenosine 3-5-bisphosphate + H+ + Luciferyl sulfate => 3-phosphoadenylylsulfate + Renilla luciferin. EC 2.8.2.10
2. unnamed reaction (rxn46486): Excited-GFP <=> hn + GFP
3. unnamed reaction (rxn47467): H+ + GFP + CPD-20235 <=> Coelenteramides
4. unnamed reaction (rxn42061): Coelenterazines + Coelenterazine-binding-proteins <=> Coelenterazine-CBP
5. unnamed reaction (rxn45078): 3 Ca2+ + Coelenterazine-CBP <=> Coelenterazines + CBP-Calcium
6. unnamed reaction (rxn46739): O2 + Coelenterazines <=> Coelenterazin-dioxetanone
7. unnamed reaction (rxn45190): Coelenterazin-dioxetanone <=> CO2 + CPD-20235

Name of this MetaCyc pathway: coral bioluminescence
Classes: Bioluminescence